Data on one enzyme class from the literature (BRENDA)

Schulz, M.; Weissenböck, G. Three specific UDP-glucuronate: flavone-glucuronosyl-transferases from primary leaves of Secale cereale (1988), Phytochemistry, 27, 1261-1267.
Organisms: Secale cereale
Natural substrates and products: UDPglucuronic acid + luteolin => UDP + luteolin 7-O-glucuronide (first enzyme in the biosynthesis of luteolin triglucuronide)
Substrates and products: UDP-alpha-D-glucose + luteolin -> UDP + luteolin 7-O-beta-D-glucoside (10% of activity with UDPglucuronic acid); UDPgalactose + luteolin -> UDP + luteolin 7-O-galactoside (10% of activity with UDPglucuronic acid); UDPglucuronic acid + apigenin -> UDP + apigenin 7-O-glucuronide (38% of activity compared to luteolin); UDPglucuronic acid + luteolin => UDP + luteolin 7-O-glucuronide; UDPxylose + luteolin -> UDP + luteolin 7-O-xyloside (10% of activity with UDPglucuronic acid)
Metals and ions: Ca2+ (0.25 mM, 25% stimulation); Mg2+ (up to 1 mM, 20% stimulation)
Inhibitors (-): luteolin (0.14 mM, 60% inhibition); UDP (strong inhibition)
Ki: 0.26 mM for UDP
KM: 0.008 mM for luteolin; 0.012 mM for UDPglucuronic acid
Specific activity: 1.16 µmol/min/mg
Localisation: cytosol (probably)
Source tissue: leaf
Molecular weight: 34500 Da (gel filtration)
pH optimum: 6.5 (50% of maximal activity at pH 5.6)
pH range: 5.6-9 (50% of maximal activity at pH 5.6 and pH 9.0)
Temperature optimum: 50 °C
Stability: freezing without glycerol, complete inactivation
Storage: -20°C, 50% glycerol, 3 months, 30-50% loss of activity
Purification: ultrogel AcA 44, DEAE-cellulose, partial purification

Anhalt, S.; Weissenböck, G. Subcellular localization of luteolin glucuronides and related enzymes in rye mesophyll (1992), Planta, 187, 83-88.
Organisms: Secale cereale
Localisation: cytosol no activity in vacuoles
Organism: rye

Enzyme: EC 2.4.1.189: luteolin 7-O-glucuronosyltransferase.
Synonyms: glucuronosyltransferase, uridine diphosphoglucuronate-luteolin 7-O-, LGT
KEGG pathways: Flavone and flavonol biosynthesis
MetaCyc pathways: luteolin glycosides biosynthesis; luteolin triglucuronide biosynthesis
Schulz 1988, Protein: rye